Relations of Homo sapiens TPM3P5 in Comparative Toxicogenomics Database, through Pathway Commons

TPM3P5 is affected by tunicamycin [PMID 29453283].